Curated chemical-gene interactions, Comparative Toxicogenomics Database
Organism: Homo sapiens

The compound results in increased expression of protein:
- RAP1A, RHOA, RHOB (PMID 12671036)

Interactions in context:
- Mevalonic Acid affects the reaction [the compound results in increased expression of RAP1A protein] (PMID 12671036)
- Mevalonic Acid affects the reaction [the compound results in increased expression of RHOA protein] (PMID 12671036)
- Mevalonic Acid affects the reaction [the compound results in increased expression of RHOB protein] (PMID 12671036)

Effects on cell and tissue processes:
- the compound inhibits the reaction [N-Formylmethionine Leucyl-Phenylalanine results in increased cell chemotaxis], in Neutrophils (PMID 28559105)

Compound: myrtenol (MeSH C534317)
